jade1 (ZFIN:ZDB-GENE-030131-5648)
Organism: Danio rerio
Type: Gene Ontology causal activity model

Annotated activities:
- jade1 acts causally upstream of or within regulation of canonical Wnt signaling pathway [genetic interaction: PMID 22654112]